MNXR114041: L-isoleucine,2-oxoglutarate:oxygen oxidoreductase (4-hydroxylating)

Reaction: 2-oxoglutarate (MNXM1368744) + L-isoleucine (MNXM728337) + O2 (MNXM735438) = CO2 (MNXM13) + succinate (MNXM25) + (4S)-4-hydroxy-L-isoleucine (MNXM97359)
Mass and charge balanced.
Compounds:
- 2-oxoglutarate (MNXM1368744; chebi:16810), C5H4O5, charge -2, SMILES O=C([O-])CCC(=O)C(=O)[O-]
- L-isoleucine (MNXM728337; chebi:58045), C6H13NO2, charge 0, SMILES CC[C@H](C)[C@H]([NH3+])C(=O)[O-]
- O2 (MNXM735438; chebi:15379), O2, charge 0, SMILES O=O
- CO2 (MNXM13; chebi:16526), CO2, charge 0, SMILES O=C=O
- succinate (MNXM25; chebi:30031), C4H4O4, charge -2, SMILES O=C([O-])CCC(=O)[O-]
- (4S)-4-hydroxy-L-isoleucine (MNXM97359; chebi:78247), C6H13NO3, charge 0, SMILES C[C@@H]([C@H](C)O)[C@H]([NH3+])C(=O)[O-]
EC numbers: 1.14.11.45 (L-isoleucine 4-hydroxylase)

The same reaction in each source database:
- KEGG R10723 (L-isoleucine,2-oxoglutarate:oxygen oxidoreductase (4-hydroxylating)): L-Isoleucine + 2-Oxoglutarate + Oxygen <=> (4S)-4-Hydroxy-L-isoleucine + Succinate + CO2
- MetaCyc RXN-13635: L-isoleucine + 2-oxoglutarate + dioxygen => (4S)-4-hydroxy-L-isoleucine + succinate + CO2
- Rhea 41448: L-isoleucine + 2-oxoglutarate + O2 = (4S)-4-hydroxy-L-isoleucine + succinate + CO2
- ModelSEED rxn40457 (L-isoleucine,2-oxoglutarate:oxygen oxidoreductase (4-hydroxylating)): O2 + 2-Oxoglutarate + L-Isoleucine = CO2 + Succinate + (4S)-4-Hydroxy-L-isoleucine
